Possible Homo sapiens genes, matched automatically to the figure's text: AGO4, AGO1, AGO2, AGO3

Caption: . MicroRNA Biosynthetic processing mechanism.
Paper: Genetic variants in the MicroRNA biosynthetic pathway Gemin3 and Gemin4 are associated with a risk of cancer: a meta-analysis. Wenbo Zhu, et al. PeerJ. 2016;4:e1724. PMC4806601, F1
Pathway figure: Genetic variants in the MicroRNA biosynthetic pathway Gemin3 and Gemin4 are associated with a risk of cancer: a meta-analysis
